Reactions and enzymes of one metabolic pathway
1. CTP + (2-aminoethyl)phosphonate = diphosphate + CMP-(2-aminoethyl)phosphonate
   enzyme: (2-aminoethyl)phosphonate cytidylyltransferase (EC 2.7.7.107); ethanolamine-phosphate cytidylyltransferase (EC 2.7.7.14) [Homo sapiens PCYT2; Mus musculus Pcyt2; Saccharomyces cerevisiae S288C ECT1; Arabidopsis thaliana PECT1]
   note: natural substrates
   ids: KEGG R04247; MetaCyc RXN-21313; BRENDA BR53371
2. CMP-(2-aminoethyl)phosphonate + glycoconjugate = (2-aminoethyl)phosphonate-glycoconjugate + CMP + H+
   enzyme:  (EC 2.7.1)
   note: natural substrates
   ids: MetaCyc RXN-21314
Gene names in square brackets are Swiss-Prot proteins with that EC number.

Pathway: cell-surface glycoconjugate-linked phosphonate biosynthesis (MetaCyc pathway; reactions matched in BKMS-react)